Organism: Mus musculus

Ligands in cell-cell communication lists:
1. Tnfsf11 (Tumor necrosis factor ligand superfamily member 11): listed by Baccin 2020, Cain 2020, CellChatDB v2, CellTalkDB, ConnectomeDB2025, Ding 2016, LIANA mouse consensus, NicheNet v1, OmniPath ligrecextra, Skelly 2018, Yuzwa 2016; RANKL signalling; secreted signaling; KEGG: mmu04060; stimulation; Cytokine; both ligand; curators' verdict: not expressed; PMID 11581298, 9367155, 15110169, 14741739, 12897775, 20483727, 11239407, 9520411, 23333834
2. Tnfrsf11b (Tumor necrosis factor receptor superfamily member 11B): listed by NicheNet v1; predicted

Receptor: Tnfrsf11a
Protein name: Tumor necrosis factor receptor superfamily member 11A